Caption: Zebrafish animal model reveals Pth4 acting in a new brain to bone pathway and the possible signaling routes through Pth receptors. (A) Left top panel displays pth4:eGFP reporter transgenic fish and a schematic picture of a cross section (denoted by “a”) of adult transgenic zebrafish. (a) Confocal imaging shows Pth4 neuropeptide produced by a specific subset of neurons in the dorsal part of the periventricular hypothalamus and multiple branched projections. (B) From the hypothalamus, Pth4 signals bone probably through Pth1ra and/or Pth1rb. Gray dashed lines denote possible signaling pathways via Pth1ra, Pth1rb and Pth2r, which are present in other mineral balance-related organs. Abbreviations: hy, hypothalamus; hd, dorsal hypothalamus; hv, ventral zone of periventricular hypothalamus; TPp, periventricular nucleus of posterior tuberculum. Scale bar: 50 μm (A); 200 μm (a).
Paper: PTH Reloaded: A New Evolutionary Perspective. Paula Suarez-Bregua, et al. Front Physiol. 2017;8:776. PMC5640766, F2
Pathway figure: Zebrafish animal model reveals Pth4 acting in a new brain to bone pathway and the possible signaling routes through Pth receptors
